Equation: ATP + H2O + 4 H(+)(in) = ADP + phosphate + 5 H(+)(out)
Left side:
- ATP [ATP(4−)]: CHEBI:30616; formula C10H12N5O13P3, charge -4; SMILES Nc1ncnc2c1ncn2[C@@H]1O[C@H](COP(=O)([O-])OP(=O)([O-])OP(=O)([O-])[O-])[C@@H](O)[C@H]1O
- H2O [water]: CHEBI:15377; formula H2O, charge 0; SMILES O
- 4 x H(+) [hydron] (inside): CHEBI:15378; formula H, charge 1; SMILES [H+]
Right side:
- ADP [ADP(3−)]: CHEBI:456216; formula C10H12N5O10P2, charge -3; SMILES Nc1ncnc2c1ncn2[C@@H]1O[C@H](COP(=O)([O-])OP(=O)([O-])[O-])[C@@H](O)[C@H]1O
- phosphate [hydrogenphosphate]: CHEBI:43474; formula HO4P, charge -2; SMILES O=P([O-])([O-])O
- 5 x H(+) [hydron] (outside): CHEBI:15378; formula H, charge 1; SMILES [H+]
Reaction SMILES (left to right): NC1=NC=NC2=C1N=CN2[C@@H]1O[C@H](COP(=O)([O-])OP(=O)([O-])OP(=O)([O-])[O-])[C@@H](O)[C@H]1O.[H]O[H].[H+].[H+].[H+].[H+]>>NC1=NC=NC2=C1N=CN2[C@@H]1O[C@H](COP(=O)([O-])OP(=O)([O-])[O-])[C@@H](O)[C@H]1O.O=P([O-])([O-])O.[H+].[H+].[H+].[H+].[H+]
Status: approved, transport across a membrane, chemically balanced.

- Rhodopseudomonas palustris (strain ATCC BAA-98 / CGA009): atpA (Q6NDD0; by sequence model); atpD (Q6NDD2; by sequence model)
- Rhodopseudomonas palustris (strain BisA53): atpA (Q07UZ3; by sequence model); atpD (Q07UZ5; by sequence model)
- Rhodopseudomonas palustris (strain BisB18): atpA (Q21CY5; by sequence model); atpD (Q21CY7; by sequence model)
- Rhodopseudomonas palustris (strain BisB5): atpD (Q13DP2; by sequence model); atpA (Q13DP4; by sequence model)
- Rhodopseudomonas palustris (strain HaA2): atpA (Q2J3I2; by sequence model); atpD (Q2J3I4; by sequence model)
- Rhodospirillum rubrum: atpA (P05036; by sequence model); atpD (P05038; by sequence model)
- Rhodospirillum rubrum (strain ATCC 11170 / ATH 1.1.1 / DSM 467 / LMG 4362 / NCIMB 8255 / S1): atpD (Q2RV18; by sequence model); atpA (Q2RV20; by sequence model)
- Rickettsia africae (strain ESF-5): atpD (C3PLT1; by sequence model)
- Rickettsia akari (strain Hartford): atpD (A8GPZ4; by sequence model); atpA (A8GPZ6; by sequence model)
- Rickettsia bellii (strain OSU 85-389): atpD (A8GY40; by sequence model); atpA (A8GY42; by sequence model)
- Rickettsia bellii (strain RML369-C): atpD (Q1RKD7; by sequence model)
- Rickettsia canadensis (strain McKiel): atpD (A8F004; by sequence model); atpA (A8F006; by sequence model)
- Rickettsia conorii (strain ATCC VR-613 / Malish 7): atpA (Q92G86; by sequence model); atpD (Q92G88; by sequence model)
- Rickettsia felis (strain ATCC VR-1525 / URRWXCal2) (Rickettsia azadi): atpA (Q4UK16; by sequence model); atpD (Q4UK18; by sequence model)
- Rickettsia massiliae (strain Mtu5): atpD (A8F2U0; by sequence model); atpA (A8F2U2; by sequence model)
- Rickettsia peacockii (strain Rustic): atpD (C4K227; by sequence model); atpA (C4K229; by sequence model)
- Rickettsia prowazekii (strain Madrid E): atpA (O50288; by sequence model); atpD (O50290; by sequence model)
- Rickettsia rickettsii (strain Iowa): atpD (B0BVB6; by sequence model); atpA (B0BVB8; by sequence model)
- Rickettsia rickettsii (strain Sheila Smith): atpD (A8GTS6; by sequence model); atpA (A8GTS8; by sequence model)
- Rickettsia typhi (strain ATCC VR-144 / Wilmington): atpA (Q68VU6; by sequence model); atpD (Q68VU8; by sequence model)
- Rippkaea orientalis (strain PCC 8801 / RF-1) (Cyanothece sp. (strain PCC 8801)): atpD (B7K2R8; by sequence model); atpA (B7K5I8; by sequence model)
- Roseiflexus castenholzii (strain DSM 13941 / HLO8): atpD (A7NIQ9; by sequence model); atpA (A7NIR1; by sequence model)
- Roseiflexus sp. (strain RS-1): atpD (A5UQN3; by sequence model); atpA (A5UQN5; by sequence model)
- Roseobacter denitrificans (strain ATCC 33942 / OCh 114) (Erythrobacter sp. (strain OCh 114)) (Roseobacter denitrificans): atpA (Q162S7; by sequence model); atpD (Q162S9; by sequence model)
- Roystonea regia (Cuban royal palm): atpB (Q7HHX4; by sequence model)
- Rubrobacter xylanophilus (strain DSM 9941 / JCM 11954 / NBRC 16129 / PRD-1): atpA (Q1AVH7; by sequence model); atpD (Q1AVH9; by sequence model)
- Ruegeria pomeroyi (strain ATCC 700808 / DSM 15171 / DSS-3) (Silicibacter pomeroyi): atpA (Q5LNN9; by sequence model); atpD (Q5LNP1; by sequence model)
- Ruegeria sp. (strain TM1040) (Silicibacter sp.): atpA (Q1GEU6; by sequence model); atpD (Q1GEU8; by sequence model)
- Ruminiclostridium cellulolyticum (strain ATCC 35319 / DSM 5812 / JCM 6584 / H10) (Clostridium cellulolyticum): atpD (B8I579; by sequence model)
- Ruthia magnifica subsp. Calyptogena magnifica: atpD (A1AXU2; by sequence model); atpA (A1AXU4; by sequence model)
- Saccharolobus islandicus (strain L.S.2.15 / Lassen #1) (Sulfolobus islandicus): atpA (C3MQL5; by sequence model)
- Saccharolobus islandicus (strain M.14.25 / Kamchatka #1) (Sulfolobus islandicus): atpA (C3MW93; by sequence model)
- Saccharolobus islandicus (strain M.16.27) (Sulfolobus islandicus): atpA (C3N6D5; by sequence model)
- Saccharolobus islandicus (strain M.16.4 / Kamchatka #3) (Sulfolobus islandicus): atpA (C4KHV0; by sequence model)
- Saccharolobus islandicus (strain Y.G.57.14 / Yellowstone #1) (Sulfolobus islandicus): atpA (C3NEU3; by sequence model)
- Saccharolobus islandicus (strain Y.N.15.51 / Yellowstone #2) (Sulfolobus islandicus): atpA (C3NGV1; by sequence model)
- Saccharolobus solfataricus (strain ATCC 35092 / DSM 1617 / JCM 11322 / P2) (Sulfolobus solfataricus): atpA (Q9UWW6; by sequence model)
- Saccharomyces cerevisiae (strain ATCC 204508 / S288c) (Baker's yeast): ATP2 (P00830); VMA1 (P17255; curator inference; PMID:18055462, PMID:2139027)
- Saccharophagus degradans (strain 2-40 / ATCC 43961 / DSM 17024): atpA (Q21DK6; by sequence model); atpD (Q21DK8; by sequence model)
- Saccharopolyspora erythraea (strain ATCC 11635 / DSM 40517 / JCM 4748 / NBRC 13426 / NCIMB 8594 / NRRL 2338): atpA (A4FN29; by sequence model)
- Saccharum hybrid (Sugarcane): atpB (Q6L392; by sequence model); atpA (Q6L3A1; by sequence model)
- Saccharum officinarum (Sugarcane): atpB (Q6ENV6; by sequence model); atpA (Q6ENW6; by sequence model)
- Salacca zalacca (Snake palm) (Salacca edulis): atpB (Q7HHY4; by sequence model)
- Salinibacter ruber (strain DSM 13855 / M31): atpD (Q2RZV3; by sequence model); atpA (Q2S432; by sequence model)
- Salinispora arenicola (strain CNS-205): atpD (A8M2J3; by sequence model); atpA (A8M2J5; by sequence model)
- Salinispora tropica (strain ATCC BAA-916 / DSM 44818 / JCM 13857 / NBRC 105044 / CNB-440): atpD (A4XAW2; by sequence model); atpA (A4XAW4; by sequence model)
- Salmonella agona (strain SL483): atpD (B5EYZ6; by sequence model); atpA (B5EYZ8; by sequence model)
- Salmonella arizonae (strain ATCC BAA-731 / CDC346-86 / RSK2980): atpA (A9MJR7; by sequence model); atpD (A9MJR9; by sequence model)
- Salmonella choleraesuis (strain SC-B67): atpA (Q57HX7; by sequence model); atpD (Q57HX9; by sequence model)
- Salmonella dublin (strain CT_02021853): atpD (B5FN33; by sequence model); atpA (B5FN35; by sequence model)
- Salmonella enteritidis PT4 (strain P125109): atpD (B5QUS4; by sequence model); atpA (B5QUS6; by sequence model)
- Salmonella gallinarum (strain 287/91 / NCTC 13346): atpA (B5RFW1; by sequence model); atpD (B5RFW3; by sequence model)
- Salmonella heidelberg (strain SL476): atpD (B4TAX2; by sequence model); atpA (B4TAX4; by sequence model)
- Salmonella newport (strain SL254): atpD (B4SYD1; by sequence model); atpA (B4SYD3; by sequence model)
- Salmonella paratyphi A (strain AKU_12601): atpD (B5BIN6; by sequence model); atpA (B5BIN8; by sequence model)
- Salmonella paratyphi A (strain ATCC 9150 / SARB42): atpA (Q5PKX0; by sequence model); atpD (Q5PKX2; by sequence model)
- Salmonella paratyphi B (strain ATCC BAA-1250 / SPB7): atpD (A9MXA6; by sequence model); atpA (A9MXA8; by sequence model)
- Salmonella paratyphi C (strain RKS4594): atpD (C0Q2N2; by sequence model); atpA (C0Q2N4; by sequence model)
- Salmonella schwarzengrund (strain CVM19633): atpD (B4TN31; by sequence model); atpA (B4TN33; by sequence model)
- Salmonella typhi: atpA (Q8XG95; by sequence model); atpD (Q8XGX4; by sequence model)
- Salmonella typhimurium (strain LT2 / SGSC1412 / ATCC 700720): fliI (P26465; by sequence model); atpA (Q7CPE1; by sequence model); atpD (Q7CPE2; by sequence model)
- Saruma henryi (Upright wild ginger): atpB (Q9MTY2; by sequence model)
- Schisandra sphenanthera (Southern magnolia vine) (Schisandra chinensis var. rubriflora): atpB (Q9MTX9; by sequence model)
- Schizaphis graminum (Green bug aphid): (Q07233; by sequence model)
- Schizosaccharomyces pombe (strain 972 / ATCC 24843) (Fission yeast): atp2 (P22068); vma1 (P31406; by similarity)
- Scilla messeniaca (Greek squill) (Schnarfia messeniaca): atpB (Q85V31; by sequence model)
- Scilla siberica (Siberian squill) (Othocallis siberica): atpB (Q85V29; by sequence model)
- Selaginella uncinata (Blue spike-moss) (Lycopodium uncinatum): atpA (Q2WGJ0; by sequence model)
- Serratia proteamaculans (strain 568): atpA (A8G7M6; by sequence model); atpD (A8G7M8; by sequence model)
- Shewanella amazonensis (strain ATCC BAA-1098 / SB2B): atpD (A1SBU0; by sequence model); atpA (A1SBU2; by sequence model)
- Shewanella baltica (strain OS155 / ATCC BAA-1091): atpD (A3DAR4; by sequence model); atpA (A3DAR6; by sequence model)
- Shewanella baltica (strain OS185): atpD (A6WUJ0; by sequence model); atpA (A6WUJ2; by sequence model)
- Shewanella baltica (strain OS195): atpD (A9KX06; by sequence model); atpA (A9KX08; by sequence model)
- Shewanella baltica (strain OS223): atpD (B8EDV0; by sequence model); atpA (B8EDV2; by sequence model)
- Shewanella denitrificans (strain OS217 / ATCC BAA-1090 / DSM 15013): atpA (Q12HP9; by sequence model); atpD (Q12HQ1; by sequence model)
- Shewanella frigidimarina (strain NCIMB 400): atpA2 (Q07VU2; by sequence model); atpD1 (Q07VU4; by sequence model); atpA1 (Q07YM0; by sequence model); atpD2 (Q07YM7; by sequence model)
- Shewanella halifaxensis (strain HAW-EB4): atpD (B0TQF4; by sequence model); atpA (B0TQF6; by sequence model)
- Shewanella loihica (strain ATCC BAA-1088 / PV-4): atpD (A3QJR0; by sequence model); atpA (A3QJR2; by sequence model)
- Shewanella oneidensis (strain ATCC 700550 / JCM 31522 / CIP 106686 / LMG 19005 / NCIMB 14063 / MR-1): atpA (Q8E8B8; by sequence model); atpD (Q8E8C0; by sequence model)
- Shewanella pealeana (strain ATCC 700345 / ANG-SQ1): atpD (A8HAG3; by sequence model); atpA (A8HAG5; by sequence model)
- Shewanella piezotolerans (strain WP3 / JCM 13877): atpD (B8CVU5; by sequence model); atpA (B8CVU7; by sequence model)
- Shewanella putrefaciens (strain CN-32 / ATCC BAA-453): atpD (A4YCH8; by sequence model); atpA (A4YCI0; by sequence model)
- Shewanella sediminis (strain HAW-EB3): atpD (A8G1W5; by sequence model); atpA (A8G1W7; by sequence model)
- Shewanella sp. (strain ANA-3): atpD (A0L2S8; by sequence model); atpA (A0L2T0; by sequence model)
- Shewanella sp. (strain MR-4): atpA (Q0HD77; by sequence model); atpD (Q0HD79; by sequence model)
- Shewanella sp. (strain MR-7): atpA (Q0HPF9; by sequence model); atpD (Q0HPG1; by sequence model)
- Shewanella sp. (strain W3-18-1): atpD (A1RQB0; by sequence model); atpA (A1RQB2; by sequence model)
- Shewanella woodyi (strain ATCC 51908 / MS32): atpD (B1KQ34; by sequence model); atpA (B1KQ36; by sequence model)
- Shigella boydii serotype 18 (strain CDC 3083-94 / BS512): atpA (B2TUP1; by sequence model); atpD (B2TUP3; by sequence model)
- Shigella boydii serotype 4 (strain Sb227): atpD (Q31UN2; by sequence model); atpA (Q31UN4; by sequence model)
- Shigella dysenteriae serotype 1 (strain Sd197): atpD (Q329S1; by sequence model); atpA (Q329S3; by sequence model)
- Shigella flexneri: atpA (P0ABB3; by sequence model); atpD (P0ABB7; by sequence model)
- Shigella flexneri serotype 5b (strain 8401): atpA (Q0SYU2; by sequence model); atpD (Q0SYU4; by sequence model)
- Shigella sonnei (strain Ss046): atpD (Q3YVN6; by sequence model); atpA (Q3YVN8; by sequence model)
- Shouchella clausii (strain KSM-K16) (Alkalihalobacillus clausii): atpA (Q5WB76; by sequence model); atpD (Q5WB78; by sequence model)
- Silene latifolia (White campion) (Bladder campion): atpA (Q589B3; by sequence model)
- Sinorhizobium fredii (strain NBRC 101917 / NGR234): atpD (C3M9S1; by sequence model); atpA (C3M9S3; by sequence model)
- Sinorhizobium medicae (strain WSM419) (Ensifer medicae): atpD (A6UDM1; by sequence model); atpA (A6UDM3; by sequence model)
- Sodalis glossinidius (strain morsitans): atpD (Q2NQ86; by sequence model); atpA (Q2NQ88; by sequence model)
- Solanum bulbocastanum (Ornamental nightshade): atpB (Q2MII0; by sequence model); atpA (Q2MIK2; by sequence model)
- Solanum lycopersicum (Tomato) (Lycopersicon esculentum): atpB (Q2MI93; by sequence model); atpA (Q2MIB5; by sequence model)
- Solanum tuberosum (Potato): atpA (Q27S65; by sequence model); atpB (Q2VEH0; by sequence model)
- Solibacter usitatus (strain Ellin6076): atpD (Q02BU1; by sequence model); atpA (Q02BU3; by sequence model)
- Solidesulfovibrio magneticus (strain ATCC 700980 / DSM 13731 / RS-1) (Desulfovibrio magneticus): atpA (C4XI08; by sequence model)
- Sorangium cellulosum (strain So ce56) (Polyangium cellulosum (strain So ce56)): atpD (A9F3R4; by sequence model); atpA (A9GHR6; by sequence model)
- Sorghum bicolor (Sorghum) (Sorghum vulgare): atpA (A1E9S1; by sequence model); atpB (A1E9T1; by sequence model)
- Sphingopyxis alaskensis (strain DSM 13593 / LMG 18877 / RB2256) (Sphingomonas alaskensis): atpD (Q1GQS5; by sequence model); atpA (Q1GQS7; by sequence model)
- Spinacia oleracea (Spinach): atpB (P00825; by sequence model); atpA (P06450; by sequence model); ATPB (P80083; by sequence model)
- Staphylococcus aureus (strain COL): atpA (Q5HE95; by sequence model); atpD (Q5HE97; by sequence model)
- Staphylococcus aureus (strain JH1): atpD (A6U3I8; by sequence model); atpA (A6U3J0; by sequence model)
- Staphylococcus aureus (strain JH9): atpD (A5IUP8; by sequence model); atpA (A5IUQ0; by sequence model)
- Staphylococcus aureus (strain MRSA252): atpA (Q6GEX0; by sequence model); atpD (Q6GEX2; by sequence model)
- Staphylococcus aureus (strain MSSA476): atpA (Q6G7K5; by sequence model); atpD (Q6G7K7; by sequence model)
- Staphylococcus aureus (strain MW2): atpA (P63676; by sequence model); atpD (P63680; by sequence model)
- Staphylococcus aureus (strain Mu3 / ATCC 700698): atpD (A7X4U3; by sequence model); atpA (A7X4U5; by sequence model)
- Staphylococcus aureus (strain Mu50 / ATCC 700699): atpA (P63675; by sequence model); atpD (P63679; by sequence model)
- Staphylococcus aureus (strain N315): atpA (P99111; by sequence model); atpD (P99112; by sequence model)
- Staphylococcus aureus (strain NCTC 8325 / PS 47): atpA (Q2FWE8; by sequence model); atpD (Q2FWF0; by sequence model)
- Staphylococcus aureus (strain Newman): atpD (A6QIU7; by sequence model); atpA (A6QIU9; by sequence model)
- Staphylococcus aureus (strain USA300 / TCH1516): atpD (A8YY70; by sequence model); atpA (A8YY72; by sequence model)
- Staphylococcus aureus (strain USA300): atpA (Q2FF22; by sequence model); atpD (Q2FF24; by sequence model)
- Staphylococcus aureus (strain bovine RF122 / ET3-1): atpA (Q2YUJ9; by sequence model); atpD (Q2YUK1; by sequence model)
- Staphylococcus carnosus (strain TM300): atpD (B9DME3; by sequence model)
- Staphylococcus epidermidis (strain ATCC 12228 / FDA PCI 1200): atpA (Q8CNJ5; by sequence model); atpD (Q8CNJ7; by sequence model)
- Staphylococcus epidermidis (strain ATCC 35984 / DSM 28319 / BCRC 17069 / CCUG 31568 / BM 3577 / RP62A): atpA (Q5HMB7; by sequence model); atpD (Q5HMB9; by sequence model)
- Staphylococcus haemolyticus (strain JCSC1435): atpD (Q4L7Y4; by sequence model); atpA (Q4L7Y6; by sequence model)
- Staphylococcus saprophyticus subsp. saprophyticus (strain ATCC 15305 / DSM 20229 / NCIMB 8711 / NCTC 7292 / S-41): atpD (Q49Z50; by sequence model); atpA (Q49Z52; by sequence model)
- Staphylothermus marinus (strain ATCC 43588 / DSM 3639 / JCM 9404 / F1): atpA (A3DNQ6; by sequence model)
- Staurastrum punctulatum (Green alga) (Cosmoastrum punctulatum): atpA (Q32RS8; by sequence model); atpB (Q32RY8; by sequence model)
- Stenotrophomonas maltophilia (strain K279a): atpD (B2FHY8; by sequence model); atpA (B2FHZ0; by sequence model)
- Stenotrophomonas maltophilia (strain R551-3): atpD (B4SJR9; by sequence model); atpA (B4SJS1; by sequence model)
- Stigeoclonium helveticum (Green alga): atpB (Q06SG7; by sequence model); atpA (Q06SI2; by sequence model)
- Streptococcus agalactiae serotype III (strain NEM316): atpD (Q8E5U8; by sequence model); atpA (Q8E5V0; by sequence model)
- Streptococcus agalactiae serotype Ia (strain ATCC 27591 / A909 / CDC SS700): atpD (Q3K1J5; by sequence model); atpA (Q3K1J7; by sequence model)
- Streptococcus agalactiae serotype V (strain ATCC BAA-611 / 2603 V/R): atpD (Q8E072; by sequence model); atpA (Q8E074; by sequence model)
- Streptococcus downei (Streptococcus sobrinus): atpD (P21933; by sequence model)
- Streptococcus equi subsp. equi (strain 4047): atpA (C0M718; by sequence model); atpD (C0M720; by sequence model)
- Streptococcus equi subsp. zooepidemicus (strain H70): atpD (C0MH17; by sequence model); atpA (C0MH19; by sequence model)
- Streptococcus equi subsp. zooepidemicus (strain MGCS10565): atpA (B4U2D9; by sequence model); atpD (B4U2E1; by sequence model)
- Streptococcus gordonii (strain Challis / ATCC 35105 / BCRC 15272 / CH1 / DL1 / V288): atpA (A8AUJ7; by sequence model); atpD (A8AYG1; by sequence model); atpA (A8AYG3; by sequence model)
- Streptococcus mutans serotype c (strain ATCC 700610 / UA159): atpA (P95787; by sequence model); atpD (P95789; by sequence model)
- Streptococcus pneumoniae (strain 70585): atpD (C1C899; by sequence model); atpA (C1C8A1; by sequence model)
- Streptococcus pneumoniae (strain ATCC 700669 / Spain 23F-1): atpA (B8ZK31; by sequence model); atpD (B8ZLA9; by sequence model); atpA (B8ZLB1; by sequence model)
- Streptococcus pneumoniae (strain ATCC BAA-255 / R6): atpA (Q7CRB1; by sequence model); atpD (Q8DP44; by sequence model)
- Streptococcus pneumoniae (strain CGSP14): atpD (B2IQX0; by sequence model); atpA (B2IQX2; by sequence model)
- Streptococcus pneumoniae (strain Hungary19A-6): atpA (B1ICC9; by sequence model); atpD (B1ICS9; by sequence model); atpA (B1ICT1; by sequence model)
- Streptococcus pneumoniae (strain JJA): atpA (C1CES2; by sequence model); atpD (C1CF93; by sequence model); atpA (C1CF95; by sequence model)
- Streptococcus pneumoniae (strain P1031): atpD (C1CLK6; by sequence model); atpA (C1CLK8; by sequence model)
- Streptococcus pneumoniae (strain Taiwan19F-14): atpD (C1CSC8; by sequence model); atpA (C1CSD0; by sequence model)
- Streptococcus pneumoniae serotype 19F (strain G54): atpA (B5E552; by sequence model); atpD (B5E670; by sequence model); atpA (B5E673; by sequence model)
- Streptococcus pneumoniae serotype 2 (strain D39 / NCTC 7466): atpA (Q04HT7; by sequence model); atpD (Q04HT9; by sequence model)
- Streptococcus pneumoniae serotype 4 (strain ATCC BAA-334 / TIGR4): atpA (Q97PT4; by sequence model); atpD (Q97PT6; by sequence model); atpA (Q97QA8; by sequence model)
- Streptococcus pyogenes serotype M1: atpD (Q9A0I7; by sequence model); atpA (Q9A0I9; by sequence model); atpA (Q9A1Q3; by sequence model)
- Streptococcus pyogenes serotype M12 (strain MGAS2096): atpD (Q1JCL3; by sequence model); atpA (Q1JCL5; by sequence model); atpA (Q1JDX0; by sequence model)
- Streptococcus pyogenes serotype M12 (strain MGAS9429): atpD (Q1JMI9; by sequence model); atpA (Q1JMJ1; by sequence model); atpA (Q1JNS8; by sequence model)
- Streptococcus pyogenes serotype M18 (strain MGAS8232): atpD (Q8P1K5; by sequence model); atpA (Q8P1K6; by sequence model); atpA (Q8P2U6; by sequence model)
- Streptococcus pyogenes serotype M2 (strain MGAS10270): atpD (Q1JHN5; by sequence model); atpA (Q1JHN7; by sequence model); atpA (Q1JIX5; by sequence model)
- Streptococcus pyogenes serotype M28 (strain MGAS6180): atpD (Q48UD3; by sequence model); atpA (Q48UD5; by sequence model); atpA (Q48VL3; by sequence model)
- Streptococcus pyogenes serotype M3 (strain ATCC BAA-595 / MGAS315): atpA (P0DA02; by sequence model); atpD (P0DA04; by sequence model); atpA (P0DA06; by sequence model)
- Streptococcus pyogenes serotype M3 (strain SSI-1): atpA (P0DA03; by sequence model); atpD (P0DA05; by sequence model); atpA (P0DA07; by sequence model)
- Streptococcus pyogenes serotype M4 (strain MGAS10750): atpD (Q1J7F9; by sequence model); atpA (Q1J7G1; by sequence model); atpA (Q1J8S5; by sequence model)
- Streptococcus pyogenes serotype M49 (strain NZ131): atpA (B5XJH3; by sequence model); atpA (B5XKP9; by sequence model); atpD (B5XKQ1; by sequence model)
- Streptococcus pyogenes serotype M5 (strain Manfredo): atpA (A2RC97; by sequence model); atpD (A2RFC2; by sequence model); atpA (A2RFC4; by sequence model)
- Streptococcus pyogenes serotype M6 (strain ATCC BAA-946 / MGAS10394): atpD (Q5XCY0; by sequence model); atpA (Q5XCY2; by sequence model); atpA (Q5XE50; by sequence model)
- Streptococcus sanguinis (strain SK36): atpA (A3CK48; by sequence model); atpD (A3CM14; by sequence model)
- Streptococcus suis (strain 05ZYH33): atpD (A4VVJ9; by sequence model); atpA (A4VVK1; by sequence model)
- Streptococcus suis (strain 98HAH33): atpD (A4W1V7; by sequence model); atpA (A4W1V9; by sequence model)
- Streptococcus thermophilus (strain ATCC BAA-250 / LMG 18311): atpD (Q5M5J1; by sequence model); atpA (Q5M5J3; by sequence model)
- Streptococcus thermophilus (strain ATCC BAA-491 / LMD-9): atpD (Q03LX3; by sequence model); atpA (Q03LX5; by sequence model)
- Streptococcus thermophilus (strain CNRZ 1066): atpD (Q5M104; by sequence model); atpA (Q5M106; by sequence model)
- Streptococcus uberis (strain ATCC BAA-854 / 0140J): atpA (B9DRT4; by sequence model); atpD (B9DRT6; by sequence model)
- Streptomyces avermitilis (strain ATCC 31267 / DSM 46492 / JCM 5070 / NBRC 14893 / NCIMB 12804 / NRRL 8165 / MA-4680): atpA (Q82J82; by sequence model); atpD (Q82J84; by sequence model)
- Streptomyces coelicolor (strain ATCC BAA-471 / A3(2) / M145): atpD (P0A300; by sequence model); atpA (Q9K4D5; by sequence model)
- Streptomyces griseus subsp. griseus (strain JCM 4626 / CBS 651.72 / NBRC 13350 / KCC S-0626 / ISP 5235): atpD (B1W0A3; by sequence model); atpA (B1W0A5; by sequence model)
- Streptomyces lividans: atpD (P0A301; by sequence model); atpA (P50001; by sequence model)
- Stutzerimonas stutzeri (strain A1501) (Pseudomonas stutzeri): atpD (A4VS62; by sequence model); atpA (A4VS64; by sequence model)
- Sulfolobus acidocaldarius (strain ATCC 33909 / DSM 639 / JCM 8929 / NBRC 15157 / NCIMB 11770): atpE (Q4J8L6); atpA (Q4J8L9; by sequence model)
- Sulfurihydrogenibium sp. (strain YO3AOP1): atpA (B2V6N6; by sequence model)
- Sulfurimonas denitrificans (strain ATCC 33889 / DSM 1251) (Thiomicrospira denitrificans (strain ATCC 33889 / DSM 1251)): atpA (Q30QP9; by sequence model); atpD (Q30QQ1; by sequence model)
- Sulfurisphaera tokodaii (strain DSM 16993 / JCM 10545 / NBRC 100140 / 7) (Sulfolobus tokodaii): atpE (P62019); atpA (Q971B7; by sequence model)
- Sulfurovum sp. (strain NBC37-1): atpD (A6QB59; by sequence model); atpA (A6QB61; by sequence model)
- Sus scrofa (Pig): ATP6V1A (Q29048; by similarity)
- Symbiobacterium thermophilum (strain DSM 24528 / JCM 14929 / IAM 14863 / T): atpD (Q67TB7; by sequence model); atpA (Q67TB9; by sequence model)
- Synechococcus elongatus (strain ATCC 33912 / PCC 7942 / FACHB-805) (Anacystis nidulans R2): atpD (Q31KS4; by sequence model); atpA (Q31RF1; by sequence model)
- Synechococcus sp. (strain ATCC 27144 / PCC 6301 / SAUG 1402/1) (Anacystis nidulans): atpD (P07890; by sequence model); atpA (P08449; by sequence model)
- Synechococcus sp. (strain CC9311): atpA (Q0I7R2; by sequence model); atpD (Q0I7U1; by sequence model)
- Synechococcus sp. (strain CC9605): atpA (Q3AHK5; by sequence model); atpD (Q3AHM2; by sequence model)
- Synechococcus sp. (strain CC9902): atpD (Q3AZK5; by sequence model); atpA (Q3AZM1; by sequence model)
- Synechococcus sp. (strain JA-2-3B'a(2-13)) (Cyanobacteria bacterium Yellowstone B-Prime): atpA (Q2JIG0; by sequence model); atpD (Q2JIV9; by sequence model)
- Synechococcus sp. (strain JA-3-3Ab) (Cyanobacteria bacterium Yellowstone A-Prime): atpA (Q2JSW1; by sequence model); atpD (Q2JX57; by sequence model)
- Synechococcus sp. (strain PCC 6716): atpA (Q05372; by sequence model); atpD (Q05373; by sequence model)
- Synechococcus sp. (strain RCC307): atpD (A5GV55; by sequence model); atpA (A5GV72; by sequence model)
- Synechococcus sp. (strain WH7803): atpD (A5GNB1; by sequence model); atpA (A5GNC8; by sequence model)
- Synechocystis sp. (strain ATCC 27184 / PCC 6803 / Kazusa): atpD (P26527; by sequence model); atpA (P27179; by sequence model)
- Syntrophobacter fumaroxidans (strain DSM 10017 / MPOB): atpD (A0LLF8; by sequence model); atpA (A0LLG0; by sequence model)
- Syntrophomonas wolfei subsp. wolfei (strain DSM 2245B / Goettingen): atpA (Q0AUD1; by sequence model); atpD (Q0AUD3; by sequence model)
- Syntrophotalea carbinolica (strain DSM 2380 / NBRC 103641 / GraBd1) (Pelobacter carbinolicus): atpA1 (Q39ZT9; by sequence model); atpD3 (Q39ZU1; by sequence model); atpA2 (Q3A076; by sequence model); atpD2 (Q3A083; by sequence model); atpD1 (Q3A605; by sequence model)
- Syntrophus aciditrophicus (strain SB): atpA1 (Q2LQZ7; by sequence model); atpD (Q2LR05; by sequence model); atpA2 (Q2LY34; by sequence model)
- Teredinibacter turnerae (strain ATCC 39867 / T7901): atpD (C5BKJ5; by sequence model); atpA (C5BKJ7; by sequence model)
- Tetradesmus obliquus (Green alga) (Acutodesmus obliquus): atpB (Q1KVT0; by sequence model); atpA (Q1KVU0; by sequence model)
- Thalassiosira pseudonana (Marine diatom) (Cyclotella nana): atpA (A0T0P4; by sequence model); atpB (A0T0R6; by sequence model)
- Thermoanaerobacter pseudethanolicus (strain ATCC 33223 / 39E) (Clostridium thermohydrosulfuricum): atpA (B0K8E8; by sequence model)
- Thermoanaerobacter sp. (strain X514): atpA (B0K5J0; by sequence model)
- Thermobifida fusca (strain YX): atpA (Q47M80; by sequence model); atpD (Q47M82; by sequence model)
- Thermococcus gammatolerans (strain DSM 15229 / JCM 11827 / EJ3): atpA (C5A336; by sequence model)
- Thermococcus kodakarensis (strain ATCC BAA-918 / JCM 12380 / KOD1) (Pyrococcus kodakaraensis (strain KOD1)): atpA (Q5JIR3; by sequence model)
- Thermococcus onnurineus (strain NA1): atpA (B6YV14; by sequence model)
- Thermococcus sibiricus (strain DSM 12597 / MM 739): atpA (C6A5E8; by sequence model)
- Thermococcus sp. (strain KI): atpA (O32466; by sequence model)
- Thermodesulfovibrio yellowstonii (strain ATCC 51303 / DSM 11347 / YP87): atpA (B5YI22; by sequence model); atpD (B5YI24; by sequence model)
- Thermofilum pendens (strain DSM 2475 / Hrk 5): atpA (A1RX21; by sequence model)
- Thermomicrobium roseum (strain ATCC 27502 / DSM 5159 / P-2): atpA (B9L1H1; by sequence model)
- Thermoplasma acidophilum (strain ATCC 25905 / DSM 1728 / JCM 9062 / NBRC 15155 / AMRC-C165): atpA (Q9P997; by sequence model)
- Thermoplasma volcanium (strain ATCC 51530 / DSM 4299 / JCM 9571 / NBRC 15438 / GSS1): atpA (Q97CQ0; by sequence model)
- Thermosipho africanus (strain TCF52B): atpA (B7IG42; by sequence model); atpD (B7IG44; by sequence model)
- Thermosipho melanesiensis (strain DSM 12029 / CIP 104789 / BI429): atpD (A6LJR1; by sequence model); atpA (A6LJR3; by sequence model)
- Thermosynechococcus vestitus (strain NIES-2133 / IAM M-273 / BP-1): atpD (Q8DLG8; by sequence model); atpA (Q8DLP3; by sequence model)
- Thermotoga maritima (strain ATCC 43589 / DSM 3109 / JCM 10099 / NBRC 100826 / MSB8): atpD (O50550; by sequence model); atpA (Q9X1U7; by sequence model)
- Thermotoga neapolitana (strain ATCC 49049 / DSM 4359 / NBRC 107923 / NS-E): atpA (B9K7T9; by sequence model); atpD (B9K7U1; by sequence model)
- Thermotoga petrophila (strain ATCC BAA-488 / DSM 13995 / JCM 10881 / RKU-1): atpA (A5ILX0; by sequence model); atpD (A5ILX2; by sequence model)
- Thermotoga sp. (strain RQ2): atpD (B1LBB9; by sequence model); atpA (B1LBC1; by sequence model)
- Thermus thermophilus (strain ATCC 27634 / DSM 579 / HB8): atpA (Q56403)
- Thermus thermophilus (strain ATCC BAA-163 / DSM 7039 / HB27): atpA (Q72J72; by sequence model)
- Thioalkalivibrio sulfidiphilus (strain HL-EbGR7): atpD (B8GRB8; by sequence model); atpA (B8GRC0; by sequence model)
- Thiobacillus denitrificans (strain ATCC 25259 / T1): atpA (Q3SF64; by sequence model); atpD (Q3SF66; by sequence model)
- Tolumonas auensis (strain DSM 9187 / NBRC 110442 / TA 4): atpD (C4LDW0; by sequence model); atpA (C4LDW2; by sequence model)
- Trachycarpus fortunei (Chinese windmill palm): atpB (Q9BA92; by sequence model)
- Treponema denticola (strain ATCC 35405 / DSM 14222 / CIP 103919 / JCM 8153 / KCTC 15104): atpA (Q73M28; by sequence model)
- Treponema pallidum (strain DSM 117211 / Nichols): fliI (O83417; by sequence model); atpA1 (O83441); atpA2 (O83541)
- Trichlorobacter lovleyi (strain ATCC BAA-1151 / DSM 17278 / SZ) (Geobacter lovleyi): atpD (B3EA01; by sequence model); atpA (B3EA03; by sequence model)
- Trichodesmium erythraeum (strain IMS101): atpD (Q10Z38; by sequence model); atpA (Q112Z6; by sequence model)
- Trichomanes davallioides (Kilau fern) (Vandenboschia davallioides): atpB (O03085; by sequence model)
- Trichormus variabilis (strain ATCC 29413 / PCC 7937) (Anabaena variabilis): atpA (Q3M9W0; by sequence model); atpD (Q3MAS0; by sequence model)
- Trieres chinensis (Marine centric diatom) (Odontella sinensis): atpB (P49647; by sequence model); atpA (Q00820; by sequence model)
- Triticum aestivum (Wheat): atpA (P12112; by sequence model); atpB (P20858; by sequence model); YMF19 (P43650)
- Trochodendron aralioides (Wheel tree): atpB (Q9XQX2; by sequence model)
- Tropheryma whipplei (strain TW08/27) (Whipple's bacillus): atpD (Q83HY0; by sequence model); atpA (Q83HY2; by sequence model)
- Tropheryma whipplei (strain Twist) (Whipple's bacillus): atpA (Q83G89; by sequence model); atpD (Q83G91; by sequence model)
- Trypanosoma brucei brucei: Tb427.03.1380 (Q9GPE9; curator inference; PMID:29247468)
- Trypanosoma congolense: (Q26975)
- Tupiella akineta (Green alga) (Pseudendoclonium akinetum): atpA (Q3ZJ00; by sequence model); atpB (Q3ZJ68; by sequence model)
- Ureaplasma parvum serovar 3 (strain ATCC 27815 / 27 / NCTC 11736): atpD (B1AIB8; by sequence model); atpA (B1AIC1)
- Ureaplasma parvum serovar 3 (strain ATCC 700970): atpA (Q9PR12); atpD (Q9PR15; by sequence model)
- Ureaplasma urealyticum serovar 10 (strain ATCC 33699 / Western): atpD (B5ZAW1; by sequence model)
- Variovorax paradoxus (strain S110): atpA (C5CNB3; by sequence model)
- Verminephrobacter eiseniae (strain EF01-2): atpA (A1WF56; by sequence model); atpD (A1WF58; by sequence model)
- Vesicomyosocius okutanii subsp. Calyptogena okutanii (strain HA): atpD (A5CVI6; by sequence model); atpA (A5CVI8; by sequence model)
- Vibrio alginolyticus: atpA (P12985; by sequence model); atpD (P12986; by sequence model)
- Vibrio campbellii (strain ATCC BAA-1116): atpD1 (A7N0Y1; by sequence model); atpA1 (A7N0Y3; by sequence model); atpD2 (A7N6Q5; by sequence model); atpA2 (A7N6Q6; by sequence model)
- Vibrio cholerae serotype O1 (strain ATCC 39315 / El Tor Inaba N16961): atpA (Q9KNH3; by sequence model); atpD (Q9KNH5; by sequence model)
- Vibrio cholerae serotype O1 (strain ATCC 39541 / Classical Ogawa 395 / O395): atpA (A5F457; by sequence model); atpD (A5F459; by sequence model)
- Vibrio cholerae serotype O1 (strain M66-2): atpD (C3LSI9; by sequence model)
- Vibrio parahaemolyticus serotype O3:K6 (strain RIMD 2210633): atpA (Q87KA6; by sequence model); atpD (Q87KA8; by sequence model)
- Vibrio vulnificus (strain CMCP6): atpD (Q8DDG8; by sequence model); atpA (Q8DDH0; by sequence model)
- Vibrio vulnificus (strain YJ016): atpA (Q7MGH8; by sequence model); atpD (Q7MGI0; by sequence model)
- Vigna radiata var. radiata (Mung bean) (Phaseolus aureus): (P13548)
- Vitis sp. (Grape): (P85088; curator inference)
- Vitis vinifera (Grape): atpB (Q0ZJ13; by sequence model); atpA (Q0ZJ35; by sequence model)
- Welwitschia mirabilis (Tree tumbo) (Welwitschia bainesii): atpA (B2Y1W2; by sequence model)
- Whiteheadia bifolia (Elephants ears) (Massonia bifolia): atpB (Q95AD6; by sequence model)
- Wigglesworthia glossinidia brevipalpis: atpD (Q8D3J3; by sequence model); atpA (Q8D3J5; by sequence model)
- Wolbachia pipientis subsp. Culex pipiens (strain wPip): atpD (B3CN17; by sequence model); atpA (B3CN53; by sequence model)
- Wolbachia pipientis wMel: atpA (Q73HB2; by sequence model); atpD (Q73IG3; by sequence model)
- Wolbachia sp. subsp. Brugia malayi (strain TRS): atpD (Q5GRU7; by sequence model); atpA (Q5GSX1; by sequence model)
- Wolbachia sp. subsp. Drosophila simulans (strain wRi): atpA (C0R2Y2; by sequence model); atpD (C0R5I6; by sequence model)
- Wolinella succinogenes (strain ATCC 29543 / DSM 1740 / CCUG 13145 / JCM 31913 / LMG 7466 / NCTC 11488 / FDC 602W) (Vibrio succinogenes): atpD (P42470; by sequence model); atpA (Q7MA20; by sequence model)
- Xanthobacter versatilis: atpA (A7IH29; by sequence model); atpD (A7IH31; by sequence model)
- Xanthomonas campestris pv. campestris (strain 8004): atpA (Q4UQF2; by sequence model); atpD (Q4UQF4; by sequence model)
- Xanthomonas campestris pv. campestris (strain ATCC 33913 / DSM 3586 / NCPPB 528 / LMG 568 / P 25): atpD (Q8PCZ5; by sequence model); atpA (Q8PCZ7; by sequence model)
- Xanthomonas campestris pv. campestris (strain B100): atpD (B0RWC2; by sequence model); atpA (B0RWC4; by sequence model)
- Xanthomonas citri pv. citri (strain 306): atpA (Q8PGG5; by sequence model); atpD (Q8PGG7; by sequence model)
- Xanthomonas euvesicatoria pv. vesicatoria (strain 85-10) (Xanthomonas campestris pv. vesicatoria): atpA (Q3BP13; by sequence model); atpD (Q3BP15; by sequence model)
- Xanthomonas oryzae pv. oryzae (strain KACC10331 / KXO85): atpD (Q5H4Y4; by sequence model); atpA (Q5H4Y6; by sequence model)
- Xanthomonas oryzae pv. oryzae (strain MAFF 311018): atpD (Q2P7Q4; by sequence model); atpA (Q2P7Q6; by sequence model)
- Xanthomonas oryzae pv. oryzae (strain PXO99A): atpD (B2SQB0; by sequence model); atpA (B2SQB2; by sequence model)
- Xylella fastidiosa (strain 9a5c): atpA (Q9PE83; by sequence model); atpD (Q9PE85; by sequence model)
- Xylella fastidiosa (strain M12): atpD (B0U598; by sequence model); atpA (B0U5A0; by sequence model)
- Xylella fastidiosa (strain M23): atpA (B2I862; by sequence model); atpD (B2I877; by sequence model)
- Xylella fastidiosa (strain Temecula1 / ATCC 700964): atpA (Q87E88; by sequence model); atpD (Q87E90; by sequence model)
- Yersinia enterocolitica serotype O:8 / biotype 1B (strain NCTC 13174 / 8081): atpD (A1JTC6; by sequence model); atpA (A1JTC8; by sequence model)
- Yersinia pestis: atpD (Q7CFM8; by sequence model); atpA (Q8Z9S4; by sequence model)
- Yersinia pestis (strain Pestoides F): atpA (A4TSJ1; by sequence model); atpD (A4TSJ3; by sequence model)
- Yersinia pestis bv. Antiqua (strain Angola): atpD (A9R5T9; by sequence model); atpA (A9R5U1; by sequence model)
- Yersinia pestis bv. Antiqua (strain Antiqua): atpA (Q1C093; by sequence model); atpD (Q1C095; by sequence model)
- Yersinia pestis bv. Antiqua (strain Nepal516): atpA (Q1CCH3; by sequence model); atpD (Q1CCH5; by sequence model)
- Yersinia pseudotuberculosis serotype I (strain IP32953): atpA (Q663Q6; by sequence model); atpD (Q663Q8; by sequence model)
- Yersinia pseudotuberculosis serotype IB (strain PB1/+): atpA (B2K845; by sequence model); atpD (B2K847; by sequence model)
- Yersinia pseudotuberculosis serotype O:1b (strain IP 31758): atpD (A7FPE0; by sequence model); atpA (A7FPE2; by sequence model)
- Yersinia pseudotuberculosis serotype O:3 (strain YPIII): atpA (B1JRN0; by sequence model); atpD (B1JRN2; by sequence model)
- Zea mays (Maize): atpB (P00827; by sequence model); atpA (P05022; by sequence model); ATPB (P19023); (P49087; by sequence model)
- Zygnema circumcarinatum (Green alga): atpB (Q32RI0; by sequence model); atpA (Q32RL1; by sequence model)
- Zymomonas mobilis subsp. mobilis (strain ATCC 31821 / ZM4 / CP4): atpD (Q5NQY9; by sequence model); atpA (Q5NQZ1; by sequence model)

Literature: PMID:8417777, PMID:2425739, PMID:8065448, PMID:12554643, PMID:8581162, PMID:9069291

Enzyme classification: EC 7.1.2.2, H(+)-transporting two-sector ATPase
Cross-references: EcoCyc ATPSYN-RXN; MetaCyc ATPSYN-RXN
Rhea entry RHEA:57720. (part 4 of 4)
